Models for LPS biogenesis
Defining Function of Lipopolysaccharide O-antigen Ligase WaaL Using Chemoenzymatically Synthesized Substrates. Weiqing Han, et al. J Biol Chem. 2012 Feb 17;287(8):5357-5365. PMC3285315, F1

Models for LPS biogenesis. Three assembly strategies (the Wzy-, ABC transporter- and synthase-dependent pathways) have been identified for the synthesis and export to the periplasmic surface of the IM of O-antigen-PP-Und. The Wzy-dependent pathway of E. coli O86 is presented here as an example. OM, outer membrane.
